MNXR170837: reaction in the MetaNetX namespace

Reaction: FADH2 (MNXM1105762) + 2 H(+) (MNXM1) + O2 (MNXM735438) + N-methylnicotinate (MNXM735569) = FAD (MNXM1364149) + (Z)-2-((N-methylformamido)methylene)-5-hydroxybutanolactone (MNXM746446)
Mass and charge balanced.

The same reaction in each source database:
- Rhea 57028: N-methylnicotinate + FADH2 + O2 = (Z)-2-((N-methylformamido)methylene)-5-hydroxybutanolactone + FAD + H(+)
